RFX6: pathway-derived functional interactions
Reactome functional interaction network. Organism: Homo sapiens.

RFX6 is functionally linked, without direction, to [same reaction] MAFA, NKX2-2, PAX6, PDX1.